# Subtilase cytotoxin subunit B (gene SUBB, UniProt Q6EZC3, HMDBP12163)

Organism: Escherichia coli
Specific function: Receptor-binding subunit of subtilase cytotoxin SubAB5. Required for receptor-binding and thus correct trafficking in the host cell (PubMed:18042253, PubMed:17024087). Has specificity for host glycans terminating in the sialic acid N-glycolyl-alpha-neuraminic acid (Neu5Gc); each subunit in the SubB pentamer binds one Neu5Gc (PubMed:18971931). The protease subunit (SubA) cleaves host BiP/HSPA5, inducing the host endoplasmic reticulum stress response and eventual cell death (PubMed:18005237, PubMed:18433465). Culture supernatant of E.coli expressing both subA and subB are toxic for Vero cells (African green monkey kidney cell line), Chinese hamster ovary cells and Hct-8 cells (human colonic epithelial cell line); the subunits are not toxic individually (PubMed:15226357). Purified SubAB5 is highly toxic, <0.1 pg is able to kill at least 50% of 30'000 Vero cells in a microtiter plate assay after 3 days; no cytotoxicity is seen at 24 hours (PubMed:15226357). Preabsorption with cells expressing a ganglioside GM2 mimic reduced cytotoxicity of SubAB5 by 93% in the Vero cytotoxicity assay (PubMed:15226357). Intraperitoneal injection of 200 ng of purified SubAB5 kills mice; the higher the dose the faster the mice die. Animals injected with purified SubAB5 have microvascular thrombi in the brain and other organs, including the renal tubules and glomeruli. Mice fed E.coli cells expressing cloned SubAB5 experience drastic weight loss and appear ill and lethargic (PubMed:15226357). SubB alone at 2.5 ug/ml causes vacuolation of Vero cells, which requires the V-type ATPase proton pump; treated cells die (PubMed:17101670). Protein synthesis in Vero cells is transiently inhibited by SubAB5; both subunits are required for this effect (PubMed:17101670, PubMed:18005237, PubMed:18433465). Inhibition of protein synthesis is prevented by brefeldin A; cells are arrested in the G1 phase (PubMed:18005237). SubAB5 at 100 ng/ml induced caspase-dependent apoptosis in Vero cells through mitochondrial membrane damage (PubMed:19380466).

## Associated metabolites
Ganglioside GM2

## Gene Ontology
Biological process: pathogenesis
Cellular component: host cell endoplasmic reticulum lumen; host cell cytosol; extracellular region
Molecular function: sialic acid binding

## References
PMID 11598075, PMID 17101670, PMID 15226357, PMID 18042253, PMID 17024087, PMID 18005237, PMID 18433465, PMID 19380466, PMID 18971931